Relations of Homo sapiens KERA in Comparative Toxicogenomics Database, through Pathway Commons

KERA is affected by 2-palmitoylglycerol [PMID 37199045]; aflatoxin B1 [PMID 27153756]; benzo[a]pyrene [PMID 27901495]; valproic acid [PMID 25979313]; vorinostat [PMID 27188386].